Caption: The production and action of SOCS proteins. Various cytokine receptors can induce SOCS proteins expression in a JAK/STAT-dependent manner (Pictured on the left side). However, SOCS1, SOCS3 and CIS seem to suppress signaling in various ways. SOCS1 directly interacts with JAKs and reduce their catalytic activities while SOCS3 interacts with the proximal position and CIS blocks up with the binding sites of STATs to receptors. Moreover, it is possible to induce the production of SOCS proteins independent of JAK/STAT signaling pathways, such as signaling of TLRs, growth factor receptors (GFRs). (a) The SOCS proteins induced in these ways could inhibit the response of the cell to other cytokines, which is one of the modes of crosstalk inhibition. Finally, the inhibition of SOCS proteins may not be limited to the classic JAK/STAT signaling pathway (b,c). The figure is referenced from Figure 1 of Suppressors of cytokine signaling and immunity (). The red line indicates inhibition; green line indicates promotion; P (in the green circle) indicates phosphorylated.
Paper: SOCS Proteins Participate in the Regulation of Innate Immune Response Caused by Viruses. Shanzhi Huang, et al. Front Immunol. 2020;11:558341. PMC7544739, F1
Pathway figure: Production and action of SOCS proteins
